A KEGG ortholog group

This ortholog is HMP-PP phosphatase.
KEGG ortholog K11938
Symbol: cof
EC: 3.6.1.-

[Genes in model organisms]
Escherichia coli K-12 MG1655: cof
